L-histidine degradation into L-glutamate in Rattus norvegicus (Rat)

Class: Amino-acid degradation

Sub-pathway: N-formimidoyl-L-glutamate from L-histidine
Step 1 of 3: Histidine ammonia-lyase, gene Hal, UniProt P21213, EC 4.3.1.3
  L-histidine = trans-urocanate + NH4(+) [RHEA:21232] PMID:7961661, PMID:8486363
  Function: Catalyzes the first reaction in histidine catabolism, the non-oxidative deamination of L-histidine to trans-urocanic.

Sub-pathway: L-glutamate from N-formimidoyl-L-glutamate (transferase route)
Step 1 of 1: Formimidoyltransferase-cyclodeaminase, gene Ftcd, UniProt O88618, EC 2.1.2.5, 4.3.1.4
  N-formimidoyl-L-glutamate + (6S)-5,6,7,8-tetrahydrofolate => 5-formimidoyltetrahydrofolate + L-glutamate [RHEA:15097] PMID:9677387
  5-formimidoyltetrahydrofolate + 2 H(+) => (6R)-5,10-methenyltetrahydrofolate + NH4(+) [RHEA:22736] PMID:9677387
  Location: Cytoplasm, cytosol. Golgi apparatus. Cytoplasm, cytoskeleton, microtubule organizing center, centrosome, centriole
  Function: Folate-dependent enzyme, that displays both transferase and deaminase activity. Serves to channel one-carbon units from formiminoglutamate to the folate pool.
  Function: Binds and promotes bundling of vimentin filaments originating from the Golgi.
  Evidence for the pathway: curator inference (PMID:9677387)
